# PR:P00519

Organism: Homo sapiens
Source: iPTMnet

Substrates (phosphorylation sites) (2):
- ESR1 (estrogen receptor 1): Y219 (PRO); Y52 (PRO); PMID 20101225
- YAP1 (Yes1 associated transcriptional regulator): Y357 (PRO); PMID 21214929, 21945154
